SEED subsystem: Formate hydrogenase

Hydrogen production by formate hydrogenase is coupled to formate-dependent proton pumping. There are different types of formate hydrogenases working at different pH.Formate dehydrogenases O and N do not participate in membrane -associated formate hydrogenlyase function in E.coli, but are included in this SS for sorting of corresponding functions and functional analysis purposes. They may, however, take part in the process of Hydrogen production in other organisms.